Pathway figure: Mapping important stress related metabolites on the metabolic pathway drawn following KEGG after simplification
Paper: Metabolomics analysis of Cajanus cajan L. seedlings unravelled amelioration of stress induced responses to salinity after halopriming of seeds. Sabarni Biswas, et al. Plant Signal Behav. 2018;13(7):e1489670. PMC6128681, F6

Caption: Mapping important stress related metabolites on the metabolic pathway drawn following KEGG after simplification. Significance level (↔ not significant; ↑significant increase; ↓significant decrease, ↑↓ significant increase or decrease when compared between non-primed set in comparison to haloprimed set) calculated from the differences among treatment applying non-parametric ANOVA.
